Organism: Halalkalibacterium halodurans (strain ATCC BAA-125 / DSM 18197 / FERM 7344 / JCM 9153 / C-125) (Bacillus halodurans)

Member: D-alanine--D-alanine ligase, gene ddl (BH1621), UniProt Q9KCF0, EC 6.3.2.4
  2 D-alanine + ATP = D-alanyl-D-alanine + ADP + phosphate + H(+) [RHEA:11224]
  Location: Cytoplasm
  Function: Cell wall formation.
  Evidence for the pathway: by sequence model
Member: Phospho-N-acetylmuramoyl-pentapeptide-transferase, gene mraY (BH2568/BH2569), UniProt Q9K9S6, EC 2.7.8.13
  UDP-N-acetyl-alpha-D-muramoyl-L-alanyl-gamma-D-glutamyl-meso-2,6-diaminopimeloyl-D-alanyl-D-alanine + di-trans,octa-cis-undecaprenyl phosphate = di-trans,octa-cis-undecaprenyl diphospho-N-acetyl-alpha-D-muramoyl-L-alanyl-D-glutamyl-meso-2,6-diaminopimeloyl-D-alanyl-D-alanine + UMP [RHEA:28386]
  Cofactors: Mg(2+)
  Location: Cell membrane; Multi-pass membrane protein
  Evidence for the pathway: by sequence model
Member: UDP-N-acetylglucosamine 1-carboxyvinyltransferase 1, gene murA1 (BH3749), UniProt Q9K6I0, EC 2.5.1.7
  phosphoenolpyruvate + UDP-N-acetyl-alpha-D-glucosamine = UDP-N-acetyl-3-O-(1-carboxyvinyl)-alpha-D-glucosamine + phosphate [RHEA:18681]
  Location: Cytoplasm
  Evidence for the pathway: by sequence model
Member: UDP-N-acetylglucosamine 1-carboxyvinyltransferase 2, gene murA2 (BH3784), UniProt Q9K6E5, EC 2.5.1.7
  phosphoenolpyruvate + UDP-N-acetyl-alpha-D-glucosamine = UDP-N-acetyl-3-O-(1-carboxyvinyl)-alpha-D-glucosamine + phosphate [RHEA:18681]
  Location: Cytoplasm
  Function: Cell wall formation. Adds enolpyruvyl to UDP-N-acetylglucosamine.
  Evidence for the pathway: by sequence model
Member: UDP-N-acetylenolpyruvoylglucosamine reductase, gene murB (BH2564), UniProt Q9K9T1, EC 1.3.1.98
  UDP-N-acetyl-alpha-D-muramate + NADP(+) = UDP-N-acetyl-3-O-(1-carboxyvinyl)-alpha-D-glucosamine + NADPH + H(+) [RHEA:12248]
  Cofactors: FAD
  Location: Cytoplasm
  Evidence for the pathway: by sequence model
Member: UDP-N-acetylmuramate--L-alanine ligase, gene murC (BH3248), UniProt Q9K7W1, EC 6.3.2.8
  UDP-N-acetyl-alpha-D-muramate + L-alanine + ATP = UDP-N-acetyl-alpha-D-muramoyl-L-alanine + ADP + phosphate + H(+) [RHEA:23372]
  Location: Cytoplasm
  Function: Cell wall formation.
  Evidence for the pathway: by sequence model
Member: UDP-N-acetylmuramoylalanine--D-glutamate ligase, gene murD (BH2567), UniProt Q9K9S8, EC 6.3.2.9
  UDP-N-acetyl-alpha-D-muramoyl-L-alanine + D-glutamate + ATP = UDP-N-acetyl-alpha-D-muramoyl-L-alanyl-D-glutamate + ADP + phosphate + H(+) [RHEA:16429]
  Location: Cytoplasm
  Evidence for the pathway: by sequence model
Member: UDP-N-acetylmuramoyl-L-alanyl-D-glutamate--2,6-diaminopimelate ligase, gene murE (BH2571), UniProt Q9K9S4, EC 6.3.2.13
  UDP-N-acetyl-alpha-D-muramoyl-L-alanyl-D-glutamate + meso-2,6-diaminopimelate + ATP = UDP-N-acetyl-alpha-D-muramoyl-L-alanyl-gamma-D-glutamyl-meso-2,6-diaminopimelate + ADP + phosphate + H(+) [RHEA:23676]
  Cofactors: Mg(2+)
  Location: Cytoplasm
  Evidence for the pathway: by sequence model
Member: UDP-N-acetylglucosamine--N-acetylmuramyl-(pentapeptide) pyrophosphoryl-undecaprenol N-acetylglucosamine transferase, gene murG (BH2565), UniProt Q9K9T0, EC 2.4.1.227
  di-trans,octa-cis-undecaprenyl diphospho-N-acetyl-alpha-D-muramoyl-L-alanyl-D-glutamyl-meso-2,6-diaminopimeloyl-D-alanyl-D-alanine + UDP-N-acetyl-alpha-D-glucosamine = di-trans,octa-cis-undecaprenyl diphospho-[N-acetyl-alpha-D-glucosaminyl-(1->4)]-N-acetyl-alpha-D-muramoyl-L-alanyl-D-glutamyl-meso-2,6-diaminopimeloyl-D-alanyl-D-alanine + UDP + H(+) [RHEA:31227]
  Location: Cell membrane; Peripheral membrane protein; Cytoplasmic side
  Function: Cell wall formation. Catalyzes the transfer of a GlcNAc subunit on undecaprenyl-pyrophosphoryl-MurNAc-pentapeptide (lipid intermediate I) to form undecaprenyl-pyrophosphoryl-MurNAc-(pentapeptide)GlcNAc (lipid intermediate II).
  Evidence for the pathway: by sequence model

Pathway: peptidoglycan biosynthesis (cell wall biogenesis) in Halalkalibacterium halodurans (strain ATCC BAA-125 / DSM 18197 / FERM 7344 / JCM 9153 / C-125) (Bacillus halodurans).
